Exchange in Lactiplantibacillus plantarum JDM1
Subsystem of Koduru2022 - Lactobacillus plantarum JDM1 (BioModels MODEL2210190007), a genome-scale metabolic model of Lactiplantibacillus plantarum JDM1. It holds 147 reactions.

1. biomass equation LPL specific
   1.4 capsular polysaccharide linkage unit, LPL specific + 0.000617 DNA, LPL specific + 0.00013 lipoteichoic acid (n=25, LPL specific) + 1e-05 moldybdopterin guanine dinucleotide + 0.00243 L. plantarum-specific protein composition for biomass version 6.0 + 0.002784 RNA, LPL specific + 0.01378 ribitol teichoic acid (n=25) with glucose substitutions + 27.2 ATP + 1e-05 Biotin + 1.8e-05 Cardiolipin (LPL specific) + 0.0002 CoA + 27.2 H2O + 0.000164 1-lysyl-phosphatidyl glycerol (LPL specific) + 0.0002 NAD+ + 0.1462 peptido_LME + 0.000625 Phospatidylglycerol (LPL specific) + 1e-06 Pyridoxal 5-phosphate + 1e-05 5,6,7,8-Tetrahydrofolate + 1e-05 Thiamine diphosphate + 0.0002 Undecaprenyl diphosphate -> 27.2 ADP + 27.2 H+ + 27.2 Phosphate  (cytosol)

Boundary reactions, cytosol, leaves the system: (2-Aminoethyl)phosphonate; L-2-hydroxyisocaproate; 2-methyl butanoic acid; 2-Methylbutanal; 2-methylbutanol; 2-methylpropanoic acid; 2-methylpropanal; 2-methylpropanol; (R)-3-(4-Hydroxyphenyl)lactate; 3-methylbutanoic acid; 3-methylbutanal; 3-methylbutanol; 4-Aminobutanoate; 4-Aminobenzoate; Acetate; Acetaldehyde; N-Acetyl-D-galactosamine; N-Acetyl-D-glucosamine; (R)-Acetoin; Adenine; akg; L-Arabinose; abt; (R,R)-2,3-Butanediol; Benzaldehyde; cellobiose; Choline; Citrate; CO2; Cytosine; cyanate; Deoxycytidine; Dihydroxyacetone; Diacetyl; Deoxyribose; Ethanol; Formate; D-Fructose; L-Fucose; Galactitol; D-Gluconate; Glycine betaine; Glycerol; Glycolate; Guanine; Histamine; Hypoxanthine; imidazole lactate; Indolelactate; Inosine; D-Lactate; L-Lactate; Lactose; L-Malate; Maltose; D-Mannose; Melibiose; Methional; Mn2+; D-Mannitol; Sodium; Nitrite; O2; Orotate; Phenylacetaldehyde; Phenylethyl alcohol; Phenol; Phenyl lactate; Putrescine; Pyruvate; D-Ribose; D-Sorbitol; Spermidine; Succinate; Sucrose; Thymidine; Trehalose; Uracil; Xanthine; 4,5-dihydroxy-2,3-pentanedione; met-D; rmn; raffin; mg2; ppa; xyl-D; chtn; h2o2; styse; ggl; 1Dgali; epm; acmum; strch; kesto; gal; D-Alanine; ch4s; gcald; Diphosphate; D-Serine; glyc3p; hco3; manntri; nmn; fe3; gam; asp-D.

Boundary reactions, cytosol, both ways: D-Glucose; H+; H2O; Ammonium; Nitrate; Phosphate; so3; Sulfate; L-Alanine; L-Arginine; L-Asparagine; L-Aspartate; L-Cysteine; L-Glutamine; L-Glutamate; Glycine; L-Histidine; L-Isoleucine; L-Leucine; L-Lysine; L-Methionine; L-Phenylalanine; L-Proline; L-Serine; L-Threonine; L-Tryptophan; L-Tyrosine; L-Valine; Biotin; Folate; Nicotinate; (R)-Pantothenate; Pyridoxamine; Pyridoxine; Riboflavin; Thiamin; Zinc; Fe2+.